Spermidine biosynthesis in Pyrococcus furiosus (strain ATCC 43587 / DSM 3638 / JCM 8422 / Vc1)

Class: Amine and polyamine biosynthesis

Sub-pathway: spermidine from putrescine
Step 1 of 1: Polyamine aminopropyltransferase, gene speE (PF0127), UniProt Q8U4G1, EC 2.5.1.23, 2.5.1.-, 2.5.1.104, 2.5.1.16
  cadaverine + S-adenosyl 3-(methylsulfanyl)propylamine = aminopropylcadaverine + S-methyl-5'-thioadenosine + H(+) [RHEA:33387] PMID:17545282
  S-adenosyl 3-(methylsulfanyl)propylamine + agmatine = N(1)-(3-aminopropyl)agmatine + S-methyl-5'-thioadenosine + H(+) [RHEA:36487] PMID:17545282
  S-adenosyl 3-(methylsulfanyl)propylamine + putrescine = S-methyl-5'-thioadenosine + spermidine + H(+) [RHEA:12721] PMID:17545282
  S-adenosyl 3-(methylsulfanyl)propylamine + propane-1,3-diamine = norspermidine + S-methyl-5'-thioadenosine + H(+) [RHEA:23244] PMID:17545282
  Location: Cytoplasm
  Function: Involved in the biosynthesis of polyamines which are thought to support the growth of thermophilic microorganisms under high-temperature conditions. It seems that long-chain and branched-chain of polyamines effectively stabilize DNA and RNA, respectively. Catalyzes the irreversible transfer of a propylamine group from the amino donor S-adenosylmethioninamine (decarboxy-AdoMet) to various amine acceptors such as agmatine, cadaverine (1,5-diaminopentane), putrescine (1,4-diaminobutane) and 1,3-diaminopropane. The biosynthesis of norspermine and thermospermine from sym-norspermidine and spermidine has been also observed, but with a very low activity. The reaction involves a nucleophilic attack on the C-3 methylene of the propylamine moiety adjacent to the positively charged sulfur of decarboxy-AdoMet.
  Evidence for the pathway: by sequence model
